Pathway figure: Mitogen-activated protein kinase pathway
Paper: How the BRAF V600E Mutation Defines a Distinct Subgroup of Colorectal Cancer: Molecular and Clinical Implications. Catherine E. Bond, et al. Gastroenterol Res Pract. 2018;2018:9250757. PMC6287148, Figure 1
Text mining of the figure suggests these Homo sapiens genes: GRB2, KRAS, EGFR, BRAF

Caption: Diagram of the mitogen-activated protein kinase pathway. A signalling epidermal growth factor binds to the receptor (EGFR) on the cell surface causing its phosphorylation and activation. The activated signal is passed to scaffolding proteins (GRB2 and SOS) which in turn promotes the removal of GDP from membrane-bound KRAS. KRAS then binds GTP, allowing its activation, and undergoes conformational change to bind and phosphorylate BRAF. The signalling cascade continues through MEK and ERK. Activated ERK translocates to the nucleus where it recruits transcription factors involved in cellular survival and growth. The V600E BRAF mutation allows for constitutive activation of BRAF and continuation of downstream signalling regardless of upstream regulation.
